Molybdopterin biosynthesis in Klebsiella pneumoniae subsp. pneumoniae (strain ATCC 700721 / MGH 78578)

Class: Cofactor biosynthesis

Member: GTP 3',8-cyclase, gene moaA (KPN78578_07850), UniProt A6T6M5, EC 4.1.99.22
  GTP + AH2 + S-adenosyl-L-methionine = (8S)-3',8-cyclo-7,8-dihydroguanosine 5'-triphosphate + 5'-deoxyadenosine + L-methionine + A + H(+) [RHEA:49576]
  Cofactors: [4Fe-4S] cluster
  Function: Catalyzes the cyclization of GTP to (8S)-3',8-cyclo-7,8-dihydroguanosine 5'-triphosphate.
  Evidence for the pathway: by sequence model
Member: Cyclic pyranopterin monophosphate synthase, gene moaC (KPN78578_07870), UniProt A6T6M7, EC 4.6.1.17
  (8S)-3',8-cyclo-7,8-dihydroguanosine 5'-triphosphate = cyclic pyranopterin phosphate + diphosphate [RHEA:49580]
  Function: Catalyzes the conversion of (8S)-3',8-cyclo-7,8-dihydroguanosine 5'-triphosphate to cyclic pyranopterin monophosphate (cPMP).
  Evidence for the pathway: by sequence model
